Is Vitamin D Deficiency Related to Increased Cancer Risk in Patients with Type 2 Diabetes Mellitus?
Is Vitamin D Deficiency Related to Increased Cancer Risk in Patients with Type 2 Diabetes Mellitus?. Anna Gabryanczyk, et al. Int J Mol Sci. 2021 Jun;22(12):6444. PMC8233804, F1

The metabolites obtained from the CYP11A1 mediated alternative vitamin D metabolic pathway [,,,].

Candidate Homo sapiens genes, from OCR of the figure and alias matching: CYP27B1, CYP27A1, CYP11A1, CYP24A1
